Pathway figure: M5C methylation in innate immunity (By figdraw
Paper: RNA m5C methylation modification: a potential therapeutic target for SARS-CoV-2-associated myocarditis. Yan Xiong, et al. Front Immunol. 2024;15(NA). PMC11074473, F3
Automatic matches of the figure's words to Homo sapiens gene names (unchecked): ACE2, TLR2, TLR5, TLR8, TLR1, TLR4, RPPH1, MAVS, NSUN5, MYD88, CGAS, GPX4, IRF7, NSUN2, IRF3, TLR9, TLR7, TLR3

Caption: The role of m5C methylation in innate immunity (By figdraw.). First, the RNA of SARS-CoV-2 is reverse-transcribed into complementary RNA strands within the cell through the action of viral protein replicase and transcriptase to form a double-stranded RNA structure. This double-stranded RNA is crucial in viral replication and transcription, as it can activate the RNA sensing mechanism within the host cell to trigger the immune response, as manifested by the production of INFs and other inflammatory factors. In the innate immune system, toll-like receptor (TLR), cGAS, and RIG-I-like receptors (RLRs) are key pattern recognition receptors (PRRs). They are responsible for recognizing various invading pathogens, RNA, and DNA, as well as triggering immune responses. TLR is a crucial PRR in the innate immune system, and different TLRs can recognize different invading pathogens, dsRNA, ssRNA, and CpG-DNA. They activate the intracellular pathways and transcription factors (such as IRF7 and NF-kB) through adaptor proteins (such as MyD88) to trigger the immune response. cGAS, a cytoplasmic PRR, and cytoplasmic DNA sensor can recognize mitochondrial DNA in the cytoplasm to activate STING, which can recruit TBK1 and IKK and then activate IRF3 and NF-kB, eventually causing the release of inflammatory cytokines and IFNs. RLRs, a class of intracellular PRRs, mainly recognize viral RNA through RIG-I or MDA5 and transduce signals through MAVS to activate IRF3, thereby eventually leading to the release of IFNs. m5C modification plays a crucial role in these signaling pathways. Specifically, m5C-modified RNA can inhibit the activity of signaling activated by TLR3, TLR7, and TLR8. Additionally, NSUN5 promotes the activation of the cGAS-STING signaling pathway through methylating GPX4 mRNA. Meanwhile, NSUN2 can inhibit the host RNA polymerase III (Pol III)-transcribed non-coding RNA (ncRNA), especially RPPH1 and 7SL RNA, thereby inhibiting the RIG-mediated IFN response. All in all, m5C methylation modification plays a regulatory role in the innate immune signaling pathway and is essential for regulating the immune response
